A compound

Properties
Formula: C15H21NO4
Exact mass: 279.1471
Mol weight: 279.33

This compound is Metalaxyl.
KEGG compound C10947

Cross-references
CAS: 57837-19-1
PubChem: 13130
ChEBI: 6790
J-GLOBAL: J252.837A
